Curated chemical-gene interactions, Comparative Toxicogenomics Database
Organism: Homo sapiens

The compound results in decreased secretion of protein:
- CXCL5, SERPINE1 (PMID 36009428)

Interactions in context:
- CD34 protein affects the susceptibility to the compound (PMID 36009428)

Effects on cell and tissue processes:
- the compound results in increased apoptotic process, in Leukocytes, Mononuclear, Tumor Cells, Cultured (PMID 36009428)
- the compound results in decreased cell population proliferation, in Leukocytes, Mononuclear, Tumor Cells, Cultured (PMID 36009428)
- the compound results in decreased cellular metabolic process, in Leukocytes, Mononuclear, Tumor Cells, Cultured (PMID 36009428)
- the compound results in increased necrotic cell death, in Leukocytes, Mononuclear, Tumor Cells, Cultured (PMID 36009428)

Compound: ITX3 compound (MeSH C543416)
